purine metabolism in Escherichia coli CFT073
Subsystem of ic_1306, a genome-scale metabolic model of Escherichia coli CFT073. It holds 1 reaction and 1 gene.

- ATP + DAMP <=> ADP + DADP in the cytosol. Deoxyadenylate kinase (EC 2.7.4.11, 2.7.4.13, 2.7.4.3), encoded by C_RS02730. Rhea 23100, 23103; KEGG R01547; MetaNetX MNXR96117.